anxa11a, annexin A11a (Danio rerio)
===================================

Lipid-related gene in the LIPID MAPS Proteome Database (LMP011618). Gene ID 368215. UniProt B8A4V2, Q7T391.

Synonyms: anx11a; ANX-XIa; fc09a11; sb:cb401; wu:fc09a11
Similarity: Belongs to the annexin family.
Similarity: Contains 4 annexin repeats.
Similarity: Contains annexin repeats.
GO function: calcium ion binding (IEA); calcium-dependent phospholipid binding (IEA)
Domains: Annexin; Annexin repeat, conserved site; Annexin, type XI; Annexin_repeat